Organisms with evidence: Chlamydomonas reinhardtii
Source: PlantCyc 17.0

Reaction steps:
1. S-adenosyl-L-methionine + obtusifoliol => 4α,14α-dimethyl-porifersta-8,25(27)-dienol + S-adenosyl-L-homocysteine + H+ (EC 2.1.1)
   no enzyme is linked to this step in the database
2. 4α,14α-dimethyl-porifersta-8,25(27)-dienol => porifersta-8,25(27)-dienol
   no enzyme is linked to this step in the database
3. porifersta-8,25(27)-dienol => porifersta-7,25(27)-dienol (EC 5.3.3)
   no enzyme is linked to this step in the database
4. porifersta-7,25(27)-dienol + H+ + NADPH => 22-dihydrochondrillasterol + NADP+ (EC 1.3.1)
   no enzyme is linked to this step in the database
5. 22-dihydrochondrillasterol + 2 ferrocytochrome b5 + dioxygen + 2 H+ => porifersta-5,7-dienol + 2 ferricytochrome b5 + 2 H2O (EC 1.14.19.20)
   no enzyme is linked to this step in the database
6. porifersta-5,7-dienol + NADP+ => 7-dehydroporiferasterol + NADPH + H+ (EC 1.3.1)
   no enzyme is linked to this step in the database

Pathway name: 7-dehydroporiferasterol biosynthesis

Identifier: PWY-7155
Pathway class: Sterol Biosynthesis
Linked pathways: (3S)-2,3-epoxy-2,3-dihydrosqualene -> epoxysqualene biosynthesis
References: PMID 22591742

Summary:
7-dehydroporiferasterol is a major sterol found in green algae, including Chlamydomonas reinhardtii where it accounts for roughly 45% of the total sterol content found when analyzing whole cells or isolated flagella. Sterols are typically found in plasma membranes where they may affect membrane flexibility and fluidity. It is unclear whether sterols also play signaling roles in green algae. The primary evidence for this pathway comes from radiotracer and metabolite-based experiments demonstrating that Chlamydomonas reinhardtii synthesizes 7-dehydroporiferasterol via a Δ25(27)-olefin pathway [PMID 22591742] distinct from the Δ24(28)-olefin pathway used for the ergosterol biosynthesis I found in yeast and other fungi [PMID 346585, 2654239]. Like ergosterol biosynthesis in Chlamydomonas reinhardtii and the plant sterol biosynthesis found in land plants, this pathway uses cycloartenol as the primary backbone for 7-dehydroporiferasterol biosynthesis [PMID 20333205, 22591742] rather than the lanosterol intermediate used by fungi. It is also interesting to note that while the isoprenoid precusors used for ergosterol biosynthesis I in fungi originate from the mevalonate pathway I, they are exclusively derived from the methylerythritol phosphate pathway I in Chlamydomonas and other green algae [PMID 11289606, 10584331]. To date, this Δ25(27)-olefin pathway has only been studied in Chlamydomonas reinhardtii. However, there is also some evidence that members of the Cucurbitaceae family of land plants synthesize intermediate compounds in this pathway [PMID 8934454]. In contrast, while there is experimental evidence that 7-dehydroporiferasterol is found in marine sponges such as Dictyonella incisa it may be synthesized by an alternative route.
